Agonism, Androgen receptor leads to Androgen receptor activation, increased
Key event relationship 3378, AOP-Wiki
Upstream event: Agonism, Androgen receptor
Downstream event: Androgen receptor activation, increased

Taxa (evidence): mammals (high)
Life stages: During development and at adulthood (high)
Sex: Mixed (high)

Part of:
- Androgen receptor agonism leading to long anogenital distance (AGD) in female offspring (AOP 547)

Description:
The androgen receptor (AR) belongs to the steroid hormone receptor family and mediates the biological effects of androgens. AR agonism is the activation of the receptor by an agonist, a ligand, that binds and activates the receptor function leading to increased AR activity in tissues and organs in vivo, which results in effects on sexual development and reproductive function, as well as effects on other organs and tissues (Dalton & Gao, 2010; Luetjens & Weinbauer, 2012; Naamneh Elzenaty et al., 2022; Sutinen et al., 2017).

Evidence collection:
The KER describes a generally recognized and understood process, i.e. canonical knowledge. A literature search was therefore performed to identify review articles and book chapter that summarise the canonical knowledge.

Biological plausibility:
The activation of the AR is a generally recognized process, i.e. canonical knowledge and the biological plausibility of the KER is considered high.
The AR belongs to the family of steroid hormone nuclear receptors. It contains three major domains essential for its activity: the N-terminal region, the ligand binding domain (LBD), and the DNA binding domain (DBD). In the absence of a ligand, the AR resides in the cytoplasm. Upon binding of an agonist such as endogenous hormones (testosterone or dihydrotestosterone) or a compound acting as an agonist, AR is activated, forms a homodimer, translocates into the nucleus and binds to androgen-response elements to regulate target gene transcription by recruiting cofactor protein complexes. Additionally, the AR can also have rapid non-genomic actions by binding to plasma membrane proteins and activating kinase signalling in the cytoplasm. AR agonism results in increased AR activity in vivo that can affect numerous biological processes, including sexual development and reproductive function, as well as effects on other organs such as adipose tissue, bone, brain, cardiovascular system, hair, muscle and skin (Dalton & Gao, 2010; Luetjens & Weinbauer, 2012; Naamneh Elzenaty et al., 2022; Sutinen et al., 2017).
The role of AR agonism is evident in diseases, for instance in prostate cancer in men, which depends on androgen activity for growth (Naamneh Elzenaty et al., 2022), and polycystic ovary syndrome (PCOS) in women, which is associated with increased AR activity (Naamneh Elzenaty et al., 2022).

Empirical evidence:
The activation of the AR is a generally recognized process and is supported by empirical evidence for AR agonists.
Testosterone propionate, 17-methyl testosterone and trenbolone were identified as agonists in the US EPA Androgen receptor pathway model, which integrates in vitro assays for receptor binding, coregulator recruitment and transactivation, and these stressors have also been shown to increase AR activation in Hershberger assay or other in vivo assays (Kleinstreuer et al., 2018; Browne et al., 2018).
Compounds that act as AR agonists have been used as positive controls in validation of OECD TG 458 and in validation studies by ICCVAM (OECD, 2023; ICCVAM, 2003). Compounds acting as AR agonists have been evaluated in ToxCast in vitro assays for AR (U.S. EPA, 2022).
Synthetic androgen ligands have been developed as potential drugs for the treatment of androgen related disorders; selective AR modulator are ligands acting as tissue-specific AR agonists and are being studied for effects on anemias, osteoporosis, muscle wasting and benign hyperplasia of the prostate but have not yet been approved for clinical use (Dalton & Gao, 2010; Luetjens & Weinbauer, 2012).

Uncertainties and inconsistencies:
No uncertainties or inconsistences have been identified for the KER that is based on canonical knowledge.

Response-response relationship:
No specific evidence for response-response relationships has been identified for the KER.

Time scale:
Agonism of the AR results rapidly in increased AR activity in vivo. Effects on activation of the receptor on cellular function can be seen after minutes to hours (Naamneh Elzenaty et al., 2022; Sutinen et al., 2017).

Feedback loops:
No specific evidence for feedforward or feedback loops has been identified for the KER.

Taxonomic applicability:
Taxonomic applicability.
The AR is present in vertebrates. Mammals, birds and amphibians have one AR gene, whereas some fish species have two genes. AR activity has been studied in mammals, fish, birds and amphibians (Ogino et al., 2018). The biologically plausible domain of taxonomic applicability is vertebrates since the AR is present in vertebrates. The empirical domain of taxonomic applicability is human, rat and mice increased androgen receptor activity has been studied. The KER description focuses on mammals, but AOP developers are encouraged to expand the applicability to other species.
Life stage applicability
The AR is expressed from the fetal period throughout adult life and increased activity of the AR controls sexual development during the fetal period and reproductive function as well as effects in other organs during puberty and adulthood (Dalton & Gao, 2010; Luetjens & Weinbauer, 2012; Naamneh Elzenaty et al., 2022; Sutinen et al., 2017).
Sex applicability
The AR is expressed in both males and females and has important roles for sexual development and reproduction as well as effects in other organs in both sexes (Naamneh Elzenaty et al., 2022; Sutinen et al., 2017).

References:
Browne, P., Kleinstreuer, N.C., Ceger, P., Deisenroth, C., Baker, N., Markey, K., Thomas, R.S., Judson, R.J. & Casey, W. (2018) Development of a curated Hershberger database. Reprod Toxicol. 81:259-271. https://doi.org/10.1016/j.reprotox.2018.08.016
Dalton, J. T., & Gao, W. (2010). Androgen Receptor. In C. M. Bunce & M. J. Campbell (Eds.), Nuclear Receptors (pp. 143–182). Springer Netherlands. https://doi.org/10.1007/978-90-481-3303-1_6
ICCVAM (2003) Binding, A. R. ICCVAM Evaluation of In Vitro Test Methods for Detecting Potential Endocrine Disruptors. https://ntp.niehs.nih.gov/sites/default/files/iccvam/docs/endo_docs/edfinalrpt0503/edfinrpt.pdf
Kleinstreuer, N. C., Ceger, P., Watt ,E.D., Martin, M., Houck, K., Browne ,P., Thomas, R.S., Casey, W.M., Dix, D.J., Allen, D., Sakamuru, S., Xia, M., Huang, R. & Judson R. (2017). Development and Validation of a Computational Model for Androgen Receptor Activity. Chemical Research in Toxicology 30 (4): 946–64. https://doi.org/10.1021/acs.chemrestox.6b00347
Luetjens, C. M., & Weinbauer, G. F. (2012). Testosterone: biosynthesis, transport, metabolism and (non-genomic) actions. In Testosterone (pp. 15–32). Cambridge University Press. https://doi.org/10.1017/CBO9781139003353.003
Naamneh Elzenaty, R., du Toit, T., & Flück, C. E. (2022). Basics of androgen synthesis and action. Best Practice & Research Clinical Endocrinology & Metabolism, 36(4), 101665. https://doi.org/10.1016/j.beem.2022.101665
OECD.(2023). Test No. 458: Stably Transfected Human Androgen Receptor Transcriptional Activation Assay for Detection of Androgenic Agonist and Antagonist Activity of Chemicals. OECD. https://doi.org/10.1787/9789264264366-en
Ogino, Y., Tohyama, S., Kohno, S., Toyota, K., Yamada, G., Yatsu, R., Kobayashi, T., Tatarazako, N., Sato, T., Matsubara, H., Lange, A., Tyler, C. R., Katsu, Y., Iguchi, T., & Miyagawa, S. (2018). Functional distinctions associated with the diversity of sex steroid hormone receptors ESR and AR. The Journal of Steroid Biochemistry and Molecular Biology, 184, 38–46. https://doi.org/10.1016/j.jsbmb.2018.06.002
Sutinen, P., Malinen, M., & Palvimo, J. J. (2017). Androgen Receptor. In M. Simoni & I. T. Huhtaniemi (Eds.), Endocrinology of the Testis and Male Reproduction (pp. 395–416). Springer International Publishing. https://doi.org/10.1007/978-3-319-44441-3_12
U.S EPA. 2022. Performance Summary for Estrogen Receptor and Androgen Receptor Pathway Models and Associated Assays. https://www.epa.gov/comptox-tools/exploring-toxcast-data